Compound: Avermectin B2b aglycone
KEGG compound C11955

[Properties]
* Formula: C33H48O9
* Exact mass: 588.3298
* Mol weight: 588.73

[Reactions]
* 5-Oxoavermectin ''2b'' aglycone + NADPH + H+ <=> Avermectin B2b aglycone + NADP+ (R06474)
* Avermectin B2b aglycone + S-Adenosyl-L-methionine <=> Avermectin A2b aglycone + S-Adenosyl-L-homocysteine (R06478, EC 2.1.1.-)
* Avermectin B2b aglycone + dTDP-L-oleandrose <=> Avermectin B2b monosaccharide + dTDP (R06492, EC 2.4.1.-)

[Pathways]
* Biosynthesis of 12-, 14- and 16-membered macrolides (map00522)

[Classification]
* Lipids > PK  Polyketides > PK04 Macrolides and lactone polyketides

[Cross-references]
* PubChem: 14116
* ChEBI: 29544
* NIKKAJI: J2.778.581F
